# melR

Organism: Escherichia coli K-12 MG1655
Source: RegulonDB 14.5
Location: 4340720-4341628, reverse strand
Promoter sequences: the transcription start is the capital letter

Genes in order:
1. melR (b4118): DNA-binding transcriptional dual regulator MelR

Transcription units:
- melR, from promoter melRp (sigma70), start -22 from melR, sequence agggtgaaaaccgtgctcccactcgcagtcatcctccctcactcctgccataattctgatAttccaggaaagagagccatc; activated by MelR-melibiose, CRP-cyclic-AMP; repressed by MelR-melibiose, MelR. Weak evidence, PMID 1445207, 7784205, 9108148, 12060687, 18346968, 1445208, 10760178, 23066992, 10760179, 10747919.
